Heterotrimeric G protein complex (GNAS-L, GNB2, GNG3)
Homo sapiens, CORUM

GNAS is alternatively spliced, the variant in this complex is GNAS-L.

Synonyms: GNAS-L-GNB2-GNG3 complex; G protein alpha-beta-gamma trimer; G-protein alpha(s)-L-beta2-gamma3 complex
Functions: heterotrimeric G-protein complex; signal transduction; regulation of G protein-coupled receptor signaling pathway
Cell line: Sf9 cells
Purification: coimmunoprecipitation
Reference: PMID 25733868

Subunits (3):
- GNAS (GNAS complex locus): Guanine nucleotide-binding protein G(s) subunit alpha isoforms short
- GNB2 (G protein subunit beta 2): Guanine nucleotide-binding protein G(I)/G(S)/G(T) subunit beta-2
- GNG3 (G protein subunit gamma 3): Guanine nucleotide-binding protein G(I)/G(S)/G(O) subunit gamma-3
